Characterised fungal biosynthetic genes: subglutinols (FunBGCs)

Organism: Arthrinium sacchari Kumo-3

Genes, in cluster order
- dpasA: polyketide synthase DpasA

References: PMID 32286350